ADAP2: innate immunity interactions
Curated in InnateDB. Organism: Homo sapiens.

- APP physically associates with ADAP2 (CENTA2) (physical association). protein array, PMID 21832049